Organism: Kineococcus radiotolerans (strain ATCC BAA-149 / DSM 14245 / SRS30216)

Sub-pathway: 2-dehydro-3-deoxy-D-gluconate from pectin
Step 4 of 5: 4-deoxy-L-threo-5-hexosulose-uronate ketol-isomerase, gene kduI (Krad_0197), UniProt A6W4E9, EC 5.3.1.17
  5-dehydro-4-deoxy-D-glucuronate = 3-deoxy-D-glycero-2,5-hexodiulosonate [RHEA:23896]
  Cofactors: Zn(2+)
  Function: Catalyzes the isomerization of 5-dehydro-4-deoxy-D-glucuronate to 3-deoxy-D-glycero-2,5-hexodiulosonate.
  Evidence for the pathway: by sequence model

Pathway: pectin degradation (glycan metabolism) in Kineococcus radiotolerans (strain ATCC BAA-149 / DSM 14245 / SRS30216).
